Automatic matches of the figure's words to Homo sapiens gene names (unchecked): AD11, DIO1, SF1

Caption: Entamoeba sulfolipid metabolism. The entire pathway for the synthesis and degradation of sulfolipids, the pleiotropic roles of sulfolipids, the terminal metabolites for maintenance of the parasitic lifestyle, and rational targets for amoebiasis therapy are shown. Abbreviations used; APS, adenosine 5′-phosphosulfate; APSK, APS kinase; AS, ATP sulfurylase; IPP, inorganic pyrophosphatase; MCF, mitochondrial carrier family; PAP, adenosine 3′,5′-bisphosphate; PAPase, 3′(2′),5′-bisphosphate nucleotidase; PAPS, 3′-phosphoadenosine 5′-phosphosulfate; Pi, inorganic phosphate; PPi, inorganic pyrophosphate; SF, sulfatase; and SULT, sulfotransferase. Predicted roles of sulfolipids in Entamoeba life cycle are indicated by yellow arrows. Putative transporters, the presence of which is unknown, are illustrated on the membrane.
Paper: Unique Features of Entamoeba Sulfur Metabolism; Compartmentalization, Physiological Roles of Terminal Products, Evolution and Pharmaceutical Exploitation. Fumika Mi-ichi, et al. Int J Mol Sci. 2019 Oct;20(19):4679. PMC6801973, F3
Pathway figure: Entamoeba sulfolipid metabolism
